alpha-D-Man-(1->3)-beta-D-Man-(1->4)-beta-D-GlcNAc-(1->4)-alpha-D-GlcNAc-diphosphodolichol (cpd43360) in ModelSEED biochemistry

Formed in:
- GDP-mannose + beta-D-Man-(1->4)-beta-D-GlcNAc-(1->4)-alpha-D-GlcNAc-diphosphodolichol <=> GDP + H+ + alpha-D-Man-(1->3)-beta-D-Man-(1->4)-beta-D-GlcNAc-(1->4)-alpha-D-GlcNAc-diphosphodolichol (rxn49882)
Consumed in:
- GDP-mannose + alpha-D-Man-(1->3)-beta-D-Man-(1->4)-beta-D-GlcNAc-(1->4)-alpha-D-GlcNAc-diphosphodolichol <=> GDP + H+ + alpha-D-Man-(1->3)-[alpha-D-Man-(1->6)]-beta-D-Man-(1->4)-beta-D-GlcNAc-(1->4)-alpha-D-GlcNAc-diphosphodolichol (rxn49883)